MNXR167569: reaction in the MetaNetX namespace

Reaction: NADH + an omega-oxo fatty acid = an omega-hydroxy fatty acid + NAD(+)
Not balanced or not checked.
Compounds:
- NADH (MNXM10; chebi:57945), C21H27N7O14P2, charge -2, SMILES NC(=O)C1=CN([C@@H]2O[C@H](COP(=O)([O-])OP(=O)([O-])OC[C@H]3O[C@@H](N4C=NC5=C4N=CN=C5N)[C@H](O)[C@@H]3O)[C@@H](O)[C@H]2O)C=CC1
- an omega-oxo fatty acid (MNXM12528; chebi:76309), C2HO3*, charge -1, SMILES O=C[*]C(=O)[O-]
- an omega-hydroxy fatty acid (MNXM729098; chebi:76307), C2H3O3*, charge -1, SMILES O=C([O-])[*]CO
- NAD(+) (MNXM8; chebi:57540), C21H26N7O14P2, charge -1, SMILES NC(=O)C1=CC=C[N+]([C@@H]2O[C@H](COP(=O)([O-])OP(=O)([O-])OC[C@H]3O[C@@H](N4C=NC5=C4N=CN=C5N)[C@H](O)[C@@H]3O)[C@@H](O)[C@H]2O)=C1

The same reaction in each source database:
- Rhea 39035: an omega-hydroxy fatty acid + NAD(+) = an omega-oxo fatty acid + NADH + H(+)
